# Encephalopathy, Toxic
Organism: Homo sapiens
Source: DisGeNet, disease

Members (26):
- ABCB1, ADD3, ADRA1B, ALOX5AP, BCHE, BCL2L1, CASP3, CCK, CD3D, CRISPLD2, CYP3A5, FOS, GABRR2, LAT, MTOR, NFE2L2, NQO1, P2RX1, PLAT, PON1, PRKCD, RNASE6, SRSF5, ST8SIA1, TGM1, TIMP3